MNXR104556: Alpha-N-acetylgalactosaminide alpha-2,6-sialyltransferase 2

Reaction: CMP + Sialyl (1,3) sialyl (2,6) galactosylgloboside = CMP-N-acetyl-beta-neuraminate + Sialyl galactosylgloboside
Not balanced or not checked.
Compounds:
- CMP (MNXM1103302; chebi:60377), C9H12N3O8P, charge -2, SMILES NC1=NC(=O)N([C@@H]2O[C@H](COP(=O)([O-])[O-])[C@@H](O)[C@H]2O)C=C1
- Sialyl (1,3) sialyl (2,6) galactosylgloboside (MNXM163578; biggM:acn13acngalgbside_cho)
- CMP-N-acetyl-beta-neuraminate (MNXM1103953; chebi:57812), C20H29N4O16P, charge -2, SMILES CC(=O)N[C@H]1[C@H]([C@H](O)[C@H](O)CO)O[C@](OP(=O)([O-])OC[C@H]2O[C@@H](N3C=CC(N)=NC3=O)[C@H](O)[C@@H]2O)(C(=O)[O-])C[C@@H]1O
- Sialyl galactosylgloboside (MNXM163580; biggM:acngalgbside_cho)

The same reaction in each source database:
- BiGG ST6GALNAC21_cho (Alpha-N-acetylgalactosaminide alpha-2,6-sialyltransferase 2): H+ + CMP C9H12N3O8P + Sialyl (1,3) sialyl (2,6) galactosylgloboside = CMP-N-acetylneuraminate + Sialyl galactosylgloboside
